Pathway figure: A proposed pathway of integrin–RhoA–NHE1 signaling for induction of focal adhesions and stress fibers
Paper: Na–H Exchange Acts Downstream of RhoA to Regulate Integrin-induced Cell Adhesion and Spreading. Tomoko Tominaga, et al. Mol Biol Cell. 1998 Aug;9(8):2287-2303. PMC25483, Figure 11
Automatic matches of the figure's words to Homo sapiens gene names (unchecked): ROCK1, LPA, SLC9A1, MLC1, RHOA

Caption: A proposed pathway of integrin–RhoA–NHE1 signaling for induction of focal adhesions and stress fibers. MCL-P, phosphorylated myosin light chain.
